meridamycin biosynthetic gene cluster from Streptomyces sp. NRRL 30748 (MIBiG BGC0001011)

Organism: Streptomyces sp. NRRL 30748 (NCBI taxon 367779)
Biosynthetic class: NRPS, Type I; PKS
Locus: DQ351275.1
Annotation: completeness unknown, quality questionable.

Compounds
- meridamycin: C45H75NO12, 821.5289 Da; SMILES CC\C1=C/CC(OC(=O)C2CCCCN2C(=O)C(=O)C2(O)OC(CCC2C)CC(O)C(C)C(O)CC(O)CC(O)\C(C)=C\C(C)CC(C)C1O)C(\C)=C\C(C)C(C)O; bioactivity: neuroprotective; database ids npatlas:NPA013430

Genes, in cluster order
- ABC87493.1: purine synthase
- ABC87494.1: purine synthase
- ABC87495.1: purine synthase. predicted role: biosynthetic, additional
- ABC87496.1: ion transport protein
- ABC87497.1: membrane protein
- ABC87498.1: succinyl-CoA synthetase alpha chain
- ABC87499.1: succinyl-CoA synthetase beta chain
- ABC87500.1: beta-1,4-endo glucanase
- ABC87501.1: argininosuccinate synthase. predicted role: biosynthetic, additional
- ABC87502.1: mycodextranase
- ABC87503.1: alpha-1, 4-glucosidase. predicted role: biosynthetic, additional; domains Alpha-amylase
- ABC87504.1: sugar transporter intracellular portion. predicted role: transport
- ABC87505.1: sugar transporter intracellular portion. predicted role: transport
- ABC87506.1: sugar transporter extracellular portion. predicted role: biosynthetic, additional
- ABC87507.1: LacI family transcription regulator. predicted role: regulatory
- merP (ABC87508.1): NRPS for pipecolate incorporation. predicted role: biosynthetic; domain order Condensation_LCL - AMP-binding - PCP - Condensation_LCL
- merA (ABC87509.1): polyketide synthase. predicted role: biosynthetic; domain order PKS_KS(Hybrid-KS) - PKS_AT - ACP - PKS_KS(Modular-KS) - PKS_AT - PKS_KR - PKS_PP - PKS_KS(Modular-KS) - PKS_AT - PKS_DH - PKS_KR - PKS_PP - PKS_KS(Modular-KS) - PKS_AT - PKS_KR - PKS_PP - PKS_Docking_Cterm
- merB (ABC87510.1): polyketide synthase. predicted role: biosynthetic; domain order PKS_Docking_Nterm - PKS_KS(Modular-KS) - PKS_AT - PKS_DH - PKS_KR - PKS_PP - PKS_KS(Modular-KS) - PKS_AT - PKS_KR - PKS_PP - PKS_KS(Modular-KS) - PKS_AT - PKS_DH - PKS_ER - PKS_KR - ACP - PKS_KS(Modular-KS) - PKS_AT - PKS_DH - PKS_KR - PKS_PP - PKS_Docking_Cterm
- merC (ABC87511.1): polyketide synthase. predicted role: biosynthetic; domain order PKS_Docking_Nterm - PKS_KS(Modular-KS) - PKS_AT - PKS_KR - PKS_PP - PKS_KS(Modular-KS) - PKS_AT - PKS_KR - PKS_PP - PKS_KS(Modular-KS) - PKS_AT - PKS_KR - PKS_PP - PKS_KS(Modular-KS) - PKS_AT - PKS_KR - ACP - PKS_KS(Modular-KS) - PKS_AT - PKS_KR - ACP - PKS_KS(Modular-KS)
- merD (ABC87512.1): polyketide synthase. predicted role: biosynthetic; domain order PKS_AT - PKS_DH - PKS_ER - PKS_KR - PKS_PP - PKS_KS(Modular-KS) - PKS_AT - PKS_DH - PKS_KR - PKS_PP
- merE (ABC87513.1): cytochrome P450 monooxygenase. predicted role: biosynthetic, additional; domains p450
- merF-1 (ABC87514.1): unknown
- merF-2 (ABC87515.1): unknown
- merG (ABC87516.1): drug efflux transporter. predicted role: transport
- merH (ABC87517.1): drug resistance related regulator. predicted role: regulatory
- merI (ABC87518.1): regulatory protein. predicted role: regulatory
- merJ (ABC87519.1): membrane protein. predicted role: transport
- merK (ABC87520.1): unknown
- merL (ABC87521.1): unknown. predicted role: biosynthetic, additional; domain order NAD_binding_4
- merM (ABC87522.1): resistance related regulator. predicted role: regulatory
- merN (ABC87523.1): putative drug efflux transporter. predicted role: transport
- merO (ABC87524.1): drug resistance related regulator
- merQ (ABC87525.1): LysR family regulator. predicted role: regulatory
- merR (ABC87526.1): unknown
- merS (ABC87527.1): FAD-dependent monooxygenase. predicted role: biosynthetic, additional
- merT (ABC87528.1): unknown
- merU (ABC87529.1): unknown
- merV (ABC87530.1): methyl transferase

References: PMID 16806745, PMID 17159202